EC 1.14.13.189: 5-methyl-1-naphthoate 3-hydroxylase (BRENDA)
Synonyms: AziB1

Ding, W.; Deng, W.; Tang, M.; Zhang, Q.; Tang, G.; Bi, Y.; Liu, W. Biosynthesis of 3-methoxy-5-methyl naphthoic acid and its incorporation into the antitumor antibiotic azinomycin B (2010), Mol. Biosyst., 6, 1071-1081.
Organisms: Streptomyces sahachiroi
Natural substrates and products: 5-methyl-1-naphthoate + NADPH + H+ + O2 -> 3-hydroxy-5-methyl-1-naphthoate + NADP+ + H2O (the enzyme is involved in biosynthesis of 3-methoxy-5-methyl-1-naphthoate a component of of the the antitumor antibiotic azinomycin B)
Substrates and products: 5-methyl-1-naphthoate + NADPH + H+ + O2 -> 3-hydroxy-5-methyl-1-naphthoate + NADP+ + H2O
Cofactors: a heme-thiolate protein (P450)
KM: 2.4 mM for NADPH (pH 9.0, 25°C)
kcat: 0.013 s-1 for NADPH (pH 9.0, 25°C)
kcat/KM: 0.0054 mM-1 s-1 for NADPH (pH 9.0, 25°C)
Function: physiological function (the enzyme is involved in biosynthesis of 3-methoxy-5-methyl-1-naphthoate a component of of the the antitumor antibiotic azinomycin B)
pH optimum: 9
pH range: 7-10 (pH 7.0: about 45% of maximal activity, pH 10.0: about 80% of maximal activity)
Cloning: expression in Streptomyces albus or in Escherichia coliBö21(DE3)
Names used: AziB1